Prok1 (MGI:MGI:2180370)
GO-CAM causal activity model. Organism: Mus musculus.

Annotated activities:
- Prok1 acts causally upstream of or within positive regulation of MAPK cascade [PMID 12746324]
- Prok1 acts causally upstream of or within circadian rhythm [PMID 12024206]
- Prok1 acts causally upstream of or within regulation of angiogenesis [PMID 12746324]
- Prok1 acts causally upstream of or within positive regulation of cell population proliferation [PMID 12746324]
Other statements:
- Prok1 (located in extracellular region) [PMID 12746324]